gluconeogenesis I
GO-CAM causal activity model. Organism: Saccharomyces cerevisiae S288C.

Steps, upstream to downstream:
1. oxaloacetate decarboxylase activity, enabled by MAE1 [GO_REF:0000123]
   (S)-malate(2-) + NAD(1-) => pyruvate + carbon dioxide + NADH(2-) [GO_REF:0000123]
   occurs in: mitochondrion [GO_REF:0000123]
   part of: gluconeogenesis [GO_REF:0000123]
   provides input for step 3 (PYC1 pyruvate carboxylase activity) [GO_REF:0000123]; step 2 (PYC2 pyruvate carboxylase activity) [GO_REF:0000123]
2. pyruvate carboxylase activity, enabled by PYC2 [GO_REF:0000123]
   pyruvate + ATP(4-) + hydrogencarbonate => hydron + hydrogenphosphate + oxaloacetate(2-) + ADP(3-) [GO_REF:0000123]
   occurs in: cytosol [GO_REF:0000123]
   part of: gluconeogenesis [GO_REF:0000123]
   provides input for step 6 (PCK1 phosphoenolpyruvate carboxykinase (ATP) activity) [GO_REF:0000123]
3. pyruvate carboxylase activity, enabled by PYC1 [GO_REF:0000123]
   pyruvate + hydrogencarbonate + ATP(4-) => hydron + oxaloacetate(2-) + hydrogenphosphate + ADP(3-) [GO_REF:0000123]
   occurs in: cytosol [GO_REF:0000123]
   part of: gluconeogenesis [GO_REF:0000123]
   provides input for step 6 (PCK1 phosphoenolpyruvate carboxykinase (ATP) activity) [GO_REF:0000123]
4. L-malate dehydrogenase (NAD+) activity, enabled by MDH2 [GO_REF:0000123]
   (S)-malate(2-) + NAD(1-) => hydron + oxaloacetate(2-) + NADH(2-) [GO_REF:0000123]
   occurs in: cytosol [GO_REF:0000123]
   part of: gluconeogenesis [GO_REF:0000123]
   provides input for step 6 (PCK1 phosphoenolpyruvate carboxykinase (ATP) activity) [GO_REF:0000123]
5. L-malate dehydrogenase (NAD+) activity, enabled by MAE1 [GO_REF:0000123]
   (S)-malate(2-) + NAD(1-) => oxaloacetate(2-) + hydron + NADH(2-) [GO_REF:0000123]
   occurs in: mitochondrion [GO_REF:0000123]
   part of: gluconeogenesis [GO_REF:0000123]
   provides input for step 6 (PCK1 phosphoenolpyruvate carboxykinase (ATP) activity) [GO_REF:0000123]
6. phosphoenolpyruvate carboxykinase (ATP) activity, enabled by PCK1 [GO_REF:0000123]
   oxaloacetate(2-) + ATP(4-) => carbon dioxide + ADP(3-) + phosphonatoenolpyruvate [GO_REF:0000123]
   occurs in: cytosol [GO_REF:0000123]
   part of: gluconeogenesis [GO_REF:0000123]
   provides input for step 8 (ENO1 phosphopyruvate hydratase activity) [GO_REF:0000123]; step 7 (ENO2 phosphopyruvate hydratase activity) [GO_REF:0000123]
7. phosphopyruvate hydratase activity, enabled by ENO2 [GO_REF:0000123]
   phosphonatoenolpyruvate + water => 2-phosphonato-D-glycerate(3-) [GO_REF:0000123]
   occurs in: cytosol [GO_REF:0000123]
   part of: gluconeogenesis [GO_REF:0000123]
   provides input for step 9 (GPM1 phosphoglycerate mutase activity) [GO_REF:0000123]
8. phosphopyruvate hydratase activity, enabled by ENO1 [GO_REF:0000123]
   water + phosphonatoenolpyruvate => 2-phosphonato-D-glycerate(3-) [GO_REF:0000123]
   occurs in: cytosol [GO_REF:0000123]
   part of: gluconeogenesis [GO_REF:0000123]
   provides input for step 9 (GPM1 phosphoglycerate mutase activity) [GO_REF:0000123]
9. phosphoglycerate mutase activity, enabled by GPM1 [GO_REF:0000123]
   2-phosphonato-D-glycerate(3-) => 3-phosphonato-D-glycerate(3-) [GO_REF:0000123]
   occurs in: cytosol [GO_REF:0000123]
   part of: gluconeogenesis [GO_REF:0000123]
   provides input for step 10 (PGK1 phosphoglycerate kinase activity) [GO_REF:0000123]
10. phosphoglycerate kinase activity, enabled by PGK1 [GO_REF:0000123]
   ATP(4-) + 3-phosphonato-D-glycerate(3-) => ADP(3-) + 3-phosphonato-D-glyceroyl phosphate(4-) [GO_REF:0000123]
   occurs in: cytosol [GO_REF:0000123]
   part of: gluconeogenesis [GO_REF:0000123]
   provides input for step 13 (TDH1 glyceraldehyde-3-phosphate dehydrogenase (NAD+) (phosphorylating) activity) [GO_REF:0000123]; step 12 (TDH2 glyceraldehyde-3-phosphate dehydrogenase (NAD+) (phosphorylating) activity) [GO_REF:0000123]; step 11 (TDH3 glyceraldehyde-3-phosphate dehydrogenase (NAD+) (phosphorylating) activity) [GO_REF:0000123]
11. glyceraldehyde-3-phosphate dehydrogenase (NAD+) (phosphorylating) activity, enabled by TDH3 [GO_REF:0000123]
   3-phosphonato-D-glyceroyl phosphate(4-) + NADH(2-) + hydron => D-glyceraldehyde 3-phosphate(2-) + NAD(1-) + hydrogenphosphate [GO_REF:0000123]
   occurs in: cytosol [GO_REF:0000123]
   part of: gluconeogenesis [GO_REF:0000123]
   provides input for step 14 (FBA1 fructose-bisphosphate aldolase activity) [GO_REF:0000123]
12. glyceraldehyde-3-phosphate dehydrogenase (NAD+) (phosphorylating) activity, enabled by TDH2 [GO_REF:0000123]
   3-phosphonato-D-glyceroyl phosphate(4-) + NADH(2-) + hydron => D-glyceraldehyde 3-phosphate(2-) + NAD(1-) + hydrogenphosphate [GO_REF:0000123]
   occurs in: cytosol [GO_REF:0000123]
   part of: gluconeogenesis [GO_REF:0000123]
   provides input for step 14 (FBA1 fructose-bisphosphate aldolase activity) [GO_REF:0000123]
13. glyceraldehyde-3-phosphate dehydrogenase (NAD+) (phosphorylating) activity, enabled by TDH1 [GO_REF:0000123]
   hydron + 3-phosphonato-D-glyceroyl phosphate(4-) + NADH(2-) => hydrogenphosphate + NAD(1-) + D-glyceraldehyde 3-phosphate(2-) [GO_REF:0000123]
   occurs in: cytosol [GO_REF:0000123]
   part of: gluconeogenesis [GO_REF:0000123]
   provides input for step 14 (FBA1 fructose-bisphosphate aldolase activity) [GO_REF:0000123]
14. fructose-bisphosphate aldolase activity, enabled by FBA1 [GO_REF:0000123]
   glycerone phosphate(2-) + D-glyceraldehyde 3-phosphate(2-) => beta-D-fructofuranose 1,6-bisphosphate(4-) [GO_REF:0000123]
   occurs in: cytosol [GO_REF:0000123]
   part of: gluconeogenesis [GO_REF:0000123]
   provides input for step 15 (FBP1 fructose 1,6-bisphosphate 1-phosphatase activity) [GO_REF:0000123]
15. fructose 1,6-bisphosphate 1-phosphatase activity, enabled by FBP1 [GO_REF:0000123]
   water + beta-D-fructofuranose 1,6-bisphosphate(4-) => hydrogenphosphate + beta-D-fructofuranose 6-phosphate(2-) [GO_REF:0000123]
   occurs in: cytosol [GO_REF:0000123]
   part of: gluconeogenesis [GO_REF:0000123]
   provides input for step 16 (PGI1 glucose-6-phosphate isomerase activity) [GO_REF:0000123]
16. glucose-6-phosphate isomerase activity, enabled by PGI1 [GO_REF:0000123]
   beta-D-fructofuranose 6-phosphate(2-) => D-glucopyranose 6-phosphate [GO_REF:0000123]
   occurs in: cytosol [GO_REF:0000123]
   part of: gluconeogenesis [GO_REF:0000123]

Gene products: ENO1, ENO2, FBA1, FBP1, GPM1, MAE1, MDH2, PCK1, PGI1, PGK1, PYC1, PYC2, TDH1, TDH2, TDH3